hanpo-GEM: Atrazine degradation
Organism: Ogataea polymorpha
2 reactions and 3 genes.

reaction | equation | compartment | EC | gene rule | PMID
urea carboxylase | ATP + bicarbonate + urea => ADP + H+ + phosphate + urea-1-carboxylic acid | cytoplasm | 3.5.1.54, 6.3.4.6 | Hanpo2_87688 or Hanpo2_93142 or Hanpo2_98553 | -
allophanate hydrolase | 3 H+ + H2O + urea-1-carboxylic acid => 2 ammonium + 2 carbon dioxide | cytoplasm | 3.5.1.54, 6.3.4.6 | Hanpo2_87688 or Hanpo2_93142 or Hanpo2_98553 | -

Genes: Hanpo2_87688, Hanpo2_93142, Hanpo2_98553